cis-cyclopropane-keto-meroacid-1-mycolate (cpd16935) in ModelSEED biochemistry

formula C84H163O4, charge -1, mass 1235.0

Formed in:
- H2O + carboxy hexacosanoyl-CoA + cis-cyclopropane-keto-meroacid-1-AMP <=> CoA + CO2 + AMP + cis-cyclopropane-keto-meroacid-1-mycolate (rxn13514)
Consumed in:
- cis-cyclopropane-keto-meroacid-1-mycolate <=> mycolate compounds (all) (rxn13504)
- H+ + cis-cyclopropane-keto-meroacid-1-mycolate + Polyprenyl-mannose <=> H2O + cis-cyclopropane-keto-meroacid-1-mycolate-ppm (rxn13527)